Reaction: L-serine (MNXM737787) + L-tryptophan (MNXM741553) + L-tyrosine (MNXM76) = Tryptophanyl-Seryl-Tyrosine (MNXM744948) + 2 H2O (WATER)
Mass and charge balanced.
Compounds:
- L-serine (MNXM737787; chebi:33384), C3H7NO3, charge 0, SMILES [NH3+][C@@H](CO)C(=O)[O-]
- L-tryptophan (MNXM741553; chebi:57912), C11H12N2O2, charge 0, SMILES [NH3+][C@@H](CC1=CNC2=C1C=CC=C2)C(=O)[O-]
- L-tyrosine (MNXM76; chebi:58315), C9H11NO3, charge 0, SMILES [NH3+][C@@H](CC1=CC=C(O)C=C1)C(=O)[O-]
- Tryptophanyl-Seryl-Tyrosine (MNXM744948; biggM:trpsertyr), C23H26N4O6, charge 0, SMILES N[C@H](CC1=CNC2=C1C=CC=C2)C(=O)N[C@@H](CO)C(=O)N[C@H](CC1=CC=C(O)C=C1)C(=O)O
- H2O (WATER; mnx:WATER), H2O, charge 0, SMILES [H]O[H]

The same reaction in each source database:
- BiGG: L-Serine + L-Tryptophan + L-Tyrosine = 2 H2O H2O + Tryptophanyl-Seryl-Tyrosine
- VMH: 2 Water + Tryptophanyl-Seryl-Tyrosine => L-serine + L-tyrosine + L-tryptophan

Names: Metabolism (Formation/Degradation) of TrpSertyr

Source identifiers: BiGG TRPSERTYRr, VMH TRPSERTYRr
MetaNetX MNXR163093
